Card6 (MGI:MGI:3032959)
GO-CAM causal activity model. Organism: Mus musculus.

Annotated activities:
- Card6 has no recorded molecular function [no data found: GO_REF:0000015]
- Card6 acts causally upstream of or within regulation of canonical NF-kappaB signal transduction [sequence alignment: PMID 12775719]
Other statements:
- Card6 (located in cytoplasm) [sequence alignment: PMID 12775719]